Possible Homo sapiens genes, matched automatically to the figure's text: CD28, SOCS3, STAT3, MTOR, FOXP3, SMAD3

Caption: A mammalian target of rapamycin (mTOR) -centric view of nutrient sensing for the induction of forkhead box P3 (FOXP3). The mTOR pathway in T cells integrates antigen receptor signalling through the T-cell receptor and co-stimulatory molecules such as CD28 and programmed death 1 (PD-1) with a range of nutrient-sensing and growth factor signals. The main nutrient sources that are sensed via mTOR are the essential amino acids, glucose and adenosine, while relevant growth factors include insulin and the interleukin-2 family of cytokines. The shingomyelin phosphate receptor (S1PR), which controls lymphocyte exit from the lymph nodes, also acts via this pathway. The availability of amino acids is detected via a unique pathway that involves the ragulator complex and the four Ras-like GTPases (RAGs A–D), activation of which are required before mTOR can form the TORC1 complex and respond to any of the other signals. When the T-cell receptor is stimulated and there are both sufficient nutrients and growth factors available, mTOR is activated, which in turn inhibits FOXP3 expression, so that the differentiation of effector T cells is promoted. When nutrient or growth factor availability is restricted, the resulting mTOR inhibition allows FOXP3 induction and the development of FOXP3+regulatory T cells. Although the exact mechanism linking mTOR inhibition to FOXP3 expression is not well defined, a number of different pathways have been implicated, as shown. These include direct effects on FOXP3 transcription dependent on hypoxia inducible factor 1α (HIF1α) and forkhead box O3a (FOXO3a), the regulation of FOXP3 mRNA translation by phosphorylation of the ribosomal protein S6 (pS6), and indirect effects on the regulation of FOXP3 expression in response to cytokines such as transforming growth factor-β (TGF-β)and interleukin-6 (IL-6) signalling through SMAD3 or signal transducer and activator of transcription 3 (STAT3), respectively. Positive signalling is indicated by black arrows, while inhibitory signals are indicated by blocked red lines. Broken lines indicate where the details of signalling are still poorly defined or unclear. Approved drugs that are available to manipulate this system in vivo are shown in green.
Paper: The mTOR pathway and integrating immune regulation. Stephen P Cobbold. Immunology. 2013 Dec;140(4):391-398. PMC3839643, F1
Pathway figure: Mammalian target of rapamycin (mTOR) -centric view of nutrient sensing for the induction of forkhead box P3 (FOXP3)
